Vhl: innate immunity interactions
Curated in InnateDB. Organism: Mus musculus.

Cul2 physically interacts with Vhl (physical interaction). coimmunoprecipitation, macrophage, ascites, PMID 15601820
Rbx1 physically interacts with Vhl (physical interaction). coimmunoprecipitation, macrophage, ascites, PMID 15601820
Tceb2 physically interacts with Vhl (physical interaction). coimmunoprecipitation, macrophage, ascites, PMID 15601820
Vhl physically interacts with Tceb1 (physical interaction). coimmunoprecipitation, macrophage, ascites, PMID 15601820